Immunomodulatory role of T helper cells in rheumatoid arthritis
Immunomodulatory role of T helper cells in rheumatoid arthritis. Pan Luo, et al. Bone Joint Res. 2022 Jul;11(7):426-438. PMC9350707, F4

Involvement of T helper 2 (Th2) cells in the immune regulation of rheumatoid arthritis (RA). Interleukin (IL)-5 is able to differentiate and mobilize eosinophils from the bone marrow. IL-4 also shows an inhibitory effect on bone resorption by affecting the activity and survival of osteoclasts. Furthermore, IL-4 and IL-13 share the same receptors, and both are capable of activating the signal transduction and activator of transcription 6 (STAT6) signalling pathway. Strong activation of the STAT6 signalling pathway was found in IL-4- and IL-13-induced haematopoietic cells, inducing a shift in macrophage polarization toward an anti-inflammatory ‘M2-like’ phenotype, which is responsible for the suppression of arthritis. In addition, IL-4 and IL-13 have direct anti-inflammatory effects in the synovium of RA, where they reduce the production of IL-1β and tumour necrosis factor (TNF) by synovial macrophages, as well as their expression of CD16 and CD64.

Text mining of the figure suggests these Homo sapiens genes: STAT6, TNF, IL1B
